Organism: Bos taurus
Type: enzyme
General function: Inorganic ion transport and metabolism

## Associated metabolites
Copper; Superoxide

Protein: Superoxide dismutase [Cu-Zn] (UniProt Q861T4, BMDBP00590, locus 1q12-q14)